2-Formaminobenzoylacetate
KEGG compound C05835

[Properties]
* Formula: C10H9NO4
* Exact mass: 207.0532
* Mol weight: 207.18

[Reactions]
* Anthranilate <=> 2-Formaminobenzoylacetate (R00991)
* Indole-3-acetate + Oxygen <=> 2-Formaminobenzoylacetate (R03097, EC 1.13.11.-)

[Pathways]
* Tryptophan metabolism (map00380)

[Cross-references]
* PubChem: 8128
* ChEBI: 1098
* J-GLOBAL: J1.771.655G
